Tetrahydrofolate interconversion in Cereibacter sphaeroides (strain KD131 / KCTC 12085) (Rhodobacter sphaeroides)

Class: One-carbon metabolism

Member: Formate--tetrahydrofolate ligase, gene fhs (RSKD131_2019), UniProt B9KLK4, EC 6.3.4.3
  (6S)-5,6,7,8-tetrahydrofolate + formate + ATP = (6R)-10-formyltetrahydrofolate + ADP + phosphate [RHEA:20221]
  Evidence for the pathway: by sequence model
Member: Bifunctional protein FolD, gene folD (RSKD131_2017), UniProt B9KLK2, EC 1.5.1.5, 3.5.4.9
  (6R)-5,10-methylene-5,6,7,8-tetrahydrofolate + NADP(+) = (6R)-5,10-methenyltetrahydrofolate + NADPH [RHEA:22812]
  (6R)-5,10-methenyltetrahydrofolate + H2O = (6R)-10-formyltetrahydrofolate + H(+) [RHEA:23700]
  Function: Catalyzes the oxidation of 5,10-methylenetetrahydrofolate to 5,10-methenyltetrahydrofolate and then the hydrolysis of 5,10-methenyltetrahydrofolate to 10-formyltetrahydrofolate.
  Evidence for the pathway: by sequence model
